Regulator: NCOA3 (nuclear receptor coactivator 3)
Species: Homo sapiens
Database: CollecTRI2
Regulator class: DNA-binding transcription factor
Content: signed links from curated resources and from text mining of abstracts (ExTRI2); counts in brackets are statements of an increase or a decrease

Activated targets (114):
- IL6 (interleukin 6): ExTRI2, GEREDB (3 up, 1 down); PMID 15383283, 32647362, 35840741, 22245955
- FGFR1 (fibroblast growth factor receptor 1): ExTRI2; PMID 22342158
- AGO2 (argonaute RISC catalytic component 2): ExTRI2; PMID 26105073
- IRF1 (interferon regulatory factor 1): ExTRI2; PMID 11971985
- PGR (progesterone receptor): ExTRI2 (4 up, 1 down); PMID 19095746, 20392877, 16141356, 21292825
- NFE2L2 (NFE2 like bZIP transcription factor 2): ExTRI2, GEREDB (8 up, 0 down); PMID 16756760, 32536370, 34268655, 22370642, 22213475
- ZIC5 (Zic family zinc finger 5): ExTRI2; PMID 36127329
- FGFR3 (fibroblast growth factor receptor 3): ExTRI2; PMID 22342158
- TKT (transketolase): ExTRI2; PMID 29615789
- CCL20 (C-C motif chemokine ligand 20): ExTRI2; PMID 25531332
- FSHB (follicle stimulating hormone subunit beta): ExTRI2, GEREDB (2 up, 0 down); PMID 19357364
- KLK3 (kallikrein related peptidase 3): ExTRI2; PMID 12589022, 21047772
- TAS2R64P (taste 2 receptor member 64, pseudogene): ExTRI2; PMID 17158759, 19842032, 25204804
- AKT1 (AKT serine/threonine kinase 1): ExTRI2 (4 up, 0 down); PMID 19010869, 25531332, 29225160, 29802222, 16140972
- TNFSF10 (TNF superfamily member 10): ExTRI2; PMID 33857803
- FGFBP3 (fibroblast growth factor binding protein 3): ExTRI2; PMID 22342158
- ESRRB (estrogen related receptor beta): ExTRI2; PMID 27601327
- OLR1 (oxidized low density lipoprotein receptor 1): ExTRI2; PMID 31562393
- NFKBIA (NFKB inhibitor alpha): ExTRI2; PMID 15811852
- S1PR5 (sphingosine-1-phosphate receptor 5): ExTRI2; PMID 32561537
- NANOG (Nanog homeobox): ExTRI2 (3 up, 0 down); PMID 22977234
- FGF10 (fibroblast growth factor 10): ExTRI2; PMID 22342158
- CXCL3 (C-X-C motif chemokine ligand 3): ExTRI2 (3 up, 0 down); PMID 28053238
- PPARG (peroxisome proliferator activated receptor gamma): ExTRI2; PMID 17098861
- BCL2L2 (BCL2 like 2): ExTRI2; PMID 36853387
- XBP1 (X-box binding protein 1): ExTRI2 (3 up, 0 down); PMID 27109102, 21297881, 35263593
- LGALS4 (galectin 4): ExTRI2; PMID 16756760
- ABCC2 (ATP binding cassette subfamily C member 2): ExTRI2; PMID 22213475
- IL17A (interleukin 17A): ExTRI2 (2 up, 0 down); PMID 29791844, 37586075
- BCL2 (BCL2 apoptosis regulator): ExTRI2, TRRUST, DoRothEA_A (7 up, 0 down); PMID 22213475, 27370960, 19095746, 36853387, 20881187, 17653082, 19365708
- IRS2 (insulin receptor substrate 2): ExTRI2; PMID 17108143, 16140972
- ICAM1 (intercellular adhesion molecule 1): ExTRI2 (6 up, 0 down); PMID 36263184, 31769473
- MDC1 (mediator of DNA damage checkpoint 1): ExTRI2; PMID 29545602
- CCND3 (cyclin D3): ExTRI2; PMID 27370960
- NFATC1 (nuclear factor of activated T cells 1): ExTRI2; PMID 31322077
- GNRH1 (gonadotropin releasing hormone 1): GEREDB; PMID 19357364
- PLAG1 (PLAG1 zinc finger): ExTRI2; PMID 19463689
- UBE2C (ubiquitin conjugating enzyme E2 C): ExTRI2; PMID 21593191
- IRS1 (insulin receptor substrate 1): ExTRI2; PMID 16140972
- KDR (kinase insert domain receptor): ExTRI2 (2 up, 0 down); PMID 24585635
- IGF1R (insulin like growth factor 1 receptor): ExTRI2, GEREDB (2 up, 0 down); PMID 15548698, 17145884
- NR1I3 (nuclear receptor subfamily 1 group I member 3): ExTRI2, GEREDB (2 up, 0 down); PMID 17950690
- MUC1 (mucin 1, cell surface associated): ExTRI2 (2 up, 0 down); PMID 20962044, 25531332, 32709695
- AR (androgen receptor): ExTRI2, GEREDB (3 up, 0 down); PMID 10965917, 27019329, 19463689
- TRAF4 (TNF receptor associated factor 4): ExTRI2; PMID 36625999, 23388826
- SRC (SRC proto-oncogene, non-receptor tyrosine kinase): GEREDB; PMID 17671194, 12650696
- GSS (glutathione synthetase): ExTRI2; PMID 22213475
- NR2F2 (nuclear receptor subfamily 2 group F member 2): ExTRI2; PMID 21184786
- LORICRIN (loricrin cornified envelope precursor protein): GOA; PMID 17082781
- PFKFB4 (6-phosphofructo-2-kinase/fructose-2,6-biphosphatase 4): ExTRI2 (3 up, 0 down); PMID 9629109, 8089334, 34103681
- SDC1 (syndecan 1): ExTRI2; PMID 31769473
- GATA6 (GATA binding protein 6): ExTRI2; PMID 27601327
- TAGLN (transgelin): ExTRI2; PMID 17360478
- JUN (Jun proto-oncogene, AP-1 transcription factor subunit): ExTRI2, GEREDB (2 up, 0 down); PMID 16860316, 16877447
- IFNB1 (interferon beta 1): ExTRI2; PMID 33857803
- PLAC1 (placenta associated 1): ExTRI2, TRRUST (5 up, 0 down); PMID 24304549
- MMP2 (matrix metallopeptidase 2): ExTRI2 (2 up, 0 down); PMID 18593949, 18644862, 24743578
- CXCL6 (C-X-C motif chemokine ligand 6): ExTRI2; PMID 28053238
- FLG (filaggrin): ExTRI2, GOA (2 up, 0 down); PMID 17082781, 17223341
- SFTPB (surfactant protein B): GEREDB; PMID 10617585
- WNT2B (Wnt family member 2B): ExTRI2; PMID 35660418
- TWIST1 (twist family bHLH transcription factor 1): ExTRI2; PMID 19198599
- GATA1 (GATA binding protein 1): ExTRI2; PMID 27748371
- BCL2A1 (BCL2 related protein A1): ExTRI2; PMID 36853387
- GJA1 (gap junction protein alpha 1): ExTRI2; PMID 29075794
- DAXX (death domain associated protein): ExTRI2; PMID 33857803
- BCL6 (BCL6 transcription repressor): ExTRI2; PMID 27370960
- MUC4 (mucin 4, cell surface associated): ExTRI2 (3 up, 0 down); PMID 25531332, 32709695
- VDR (vitamin D receptor): ExTRI2, GEREDB (2 up, 0 down); PMID 18212051, 11250942
- BGLAP (bone gamma-carboxyglutamate protein): ExTRI2; PMID 11250942
- MYC (MYC proto-oncogene, bHLH transcription factor): ExTRI2 (2 up, 0 down); PMID 18059336, 15808510, 18193094
- EPO (erythropoietin): ExTRI2, TRRUST (3 up, 0 down); PMID 20368990
- ESR1 (estrogen receptor 1): ExTRI2 (5 up, 0 down); PMID 26369632, 34831084, 33542078, 23936147, 19339517, 17194583, 14691461
- ERBB2 (erb-b2 receptor tyrosine kinase 2): ExTRI2, TRRUST; PMID 10991938, 19005469, 17671194, 18483252
- TMPRSS2 (transmembrane serine protease 2): ExTRI2; PMID 19463689
- PRDM1 (PR/SET domain 1): ExTRI2; PMID 32561537
- CXADR (CXADR cell adhesion molecule): ExTRI2 (2 up, 0 down); PMID 17950690
- PPARA (peroxisome proliferator activated receptor alpha): GOA; PMID 15001550
- CDK1 (cyclin dependent kinase 1): ExTRI2; PMID 22213475
- FZD1 (frizzled class receptor 1): ExTRI2; PMID 35660418
- HMOX1 (heme oxygenase 1): ExTRI2; PMID 22370642
- MMP10 (matrix metallopeptidase 10): TRRUST, GEREDB (2 up, 0 down); PMID 18162290
- ZEB2 (zinc finger E-box binding homeobox 2): ExTRI2; PMID 32561537
- RARA (retinoic acid receptor alpha): ExTRI2; PMID 16456540, 22147914, 19144644
- MMP7 (matrix metallopeptidase 7): TRRUST, GEREDB (2 up, 0 down); PMID 18162290
- PF4 (platelet factor 4): ExTRI2; PMID 31769473
- PMEPA1 (prostate transmembrane protein, androgen induced 1): ExTRI2; PMID 19463689
- KLF4 (KLF transcription factor 4): ExTRI2 (4 up, 0 down); PMID 30585268
- CCNG2 (cyclin G2): ExTRI2 (2 up, 0 down); PMID 22596188
- CCNA2 (cyclin A2): ExTRI2; PMID 22213475
- CEBPG (CCAAT enhancer binding protein gamma): ExTRI2; PMID 24282087
- CCNB1 (cyclin B1): ExTRI2; PMID 33766890
- FOXM1 (forkhead box M1): ExTRI2 (2 up, 0 down); PMID 24282087, 21827731
- HIF1A (hypoxia inducible factor 1 subunit alpha): ExTRI2; PMID 24584933
- YAP1 (Yes1 associated transcriptional regulator): ExTRI2; PMID 28028053
- MMP9 (matrix metallopeptidase 9): ExTRI2 (5 up, 0 down); PMID 22473901, 18644862, 20305690
- GREB1 (growth regulating estrogen receptor binding 1): ExTRI2; PMID 29775582, 17666587
- PFKFB3 (6-phosphofructo-2-kinase/fructose-2,6-biphosphatase 3): ExTRI2 (3 up, 0 down); PMID 9629109, 34103681, 8089334
- PCNA (proliferating cell nuclear antigen): ExTRI2 (2 up, 0 down); PMID 24584933, 20305690
- ABCG2 (ATP binding cassette subfamily G member 2 (JR blood group)): ExTRI2; PMID 22213475
- CCND1 (cyclin D1): ExTRI2, SIGNOR (9 up, 0 down); PMID 15808510, 19095746, 20392877, 35898549, 16140972, 18483252
- ATF4 (activating transcription factor 4): ExTRI2; PMID 31066068
- IGF1 (insulin like growth factor 1): ExTRI2 (7 up, 1 down); PMID 17108143, 15380517, 18212051, 16107715, 18193094, 18690289
- LTF (lactotransferrin): ExTRI2, GEREDB (2 up, 0 down); PMID 15525592
- MUC16 (mucin 16, cell surface associated): ExTRI2; PMID 32709695
- MUC5AC (mucin 5AC, oligomeric mucus/gel-forming): ExTRI2; PMID 32709695
- KRT1 (keratin 1): ExTRI2, GOA (2 up, 0 down); PMID 17082781, 17223341
- BRCA1 (BRCA1 DNA repair associated): ExTRI2, TRRUST; PMID 21914189
- MIR27B (microRNA 27b): ExTRI2; PMID 36127329
- MYOCD (myocardin): ExTRI2; PMID 17360478
- ESR2 (estrogen receptor 2): ExTRI2 (2 up, 0 down); PMID 14691461
- EIF2AK3 (eukaryotic translation initiation factor 2 alpha kinase 3): ExTRI2; PMID 29545931
- SNAI2 (snail family transcriptional repressor 2): ExTRI2; PMID 31562393
- SNAI1 (snail family transcriptional repressor 1): NTNU Curated; PMID 23762395

Repressed targets (24):
- CAT (catalase): ExTRI2 (1 up, 1 down); PMID 20881187, 34777690
- CCDC80 (coiled-coil domain containing 80): ExTRI2, NTNU Curated (0 up, 5 down); PMID 21871888
- CDH1 (cadherin 1): ExTRI2 (1 up, 2 down); PMID 31692102, 18644862
- CDH2 (cadherin 2): ExTRI2; PMID 29369495
- CDKN1A (cyclin dependent kinase inhibitor 1A): ExTRI2; PMID 20305690
- CXCL9 (C-X-C motif chemokine ligand 9): ExTRI2; PMID 36316775
- CYP1B1 (cytochrome P450 family 1 subfamily B member 1): ExTRI2; PMID 24299737
- FN1 (fibronectin 1): ExTRI2; PMID 29369495
- HSD11B2 (hydroxysteroid 11-beta dehydrogenase 2): ExTRI2; PMID 34777690
- IFNG (interferon gamma): ExTRI2; PMID 36316775
- IGFBP3 (insulin like growth factor binding protein 3): ExTRI2, GEREDB (3 up, 2 down); PMID 20534466, 18212051
- IL10 (interleukin 10): ExTRI2; PMID 22245955
- IL1B (interleukin 1 beta): ExTRI2 (1 up, 1 down); PMID 35840741, 22245955
- KAT2A (lysine acetyltransferase 2A): ExTRI2 (1 up, 1 down); PMID 18957541, 29959189
- LPAR6 (lysophosphatidic acid receptor 6): ExTRI2 (1 up, 1 down); PMID 31914406
- MAPK1 (mitogen-activated protein kinase 1): ExTRI2; PMID 24834318
- MPO (myeloperoxidase): ExTRI2; PMID 33398542
- PPARGC1A (PPARG coactivator 1 alpha): ExTRI2; PMID 29959189
- PTTG1 (PTTG1 regulator of sister chromatid separation, securin): ExTRI2; PMID 17039256
- SERPINE1 (serpin family E member 1): ExTRI2; PMID 29369495
- TJP1 (tight junction protein 1): ExTRI2; PMID 18644862
- TNF (tumor necrosis factor): ExTRI2 (1 up, 1 down); PMID 35840741, 22245955
- TP53 (tumor protein p53): ExTRI2; PMID 23388826
- VIM (vimentin): ExTRI2 (1 up, 2 down); PMID 29369495, 31692102

Targets with no sign in the literature, given a positive sign by the database's default rules (26):
- AMPD1 (adenosine monophosphate deaminase 1): ExTRI2; PMID 29615789
- ATAD2 (ATPase family AAA domain containing 2): ExTRI2; PMID 20855524, 17998543
- BCL2L1 (BCL2 like 1): ExTRI2; PMID 19365708
- BLM (BLM RecQ like helicase): ExTRI2; PMID 23770852
- CASP3 (caspase 3): ExTRI2; PMID 17653082
- CXCR4 (C-X-C motif chemokine receptor 4): ExTRI2; PMID 23886194
- CYP2B6 (cytochrome P450 family 2 subfamily B member 6): ExTRI2; PMID 20079471
- E2F1 (E2F transcription factor 1): ExTRI2; PMID 17653082, 23770852
- EGFR (epidermal growth factor receptor): ExTRI2; PMID 17671194
- GH1 (growth hormone 1): ExTRI2; PMID 18212051, 10823921
- IL1R1 (interleukin 1 receptor type 1): ExTRI2; PMID 29791844
- MIF (macrophage migration inhibitory factor): ExTRI2; PMID 22430150
- MMP13 (matrix metallopeptidase 13): ExTRI2; PMID 18593949, 24743578
- OXT (oxytocin/neurophysin I prepropeptide): TFactS
- PARD6A (par-6 family cell polarity regulator alpha): ExTRI2; PMID 15677324
- PARD6B (par-6 family cell polarity regulator beta): ExTRI2; PMID 15677324
- PGK1 (phosphoglycerate kinase 1): ExTRI2; PMID 24584933
- SEMA3D (semaphorin 3D): ExTRI2; PMID 33305042
- SLC25A20 (solute carrier family 25 member 20): ExTRI2; PMID 22560224
- SLC2A1 (solute carrier family 2 member 1): ExTRI2; PMID 24584933, 29301589
- TERT (telomerase reverse transcriptase): ExTRI2; PMID 33239622
- TFF1 (trefoil factor 1): ExTRI2; PMID 21830120, 21660224, 23373633, 24608856, 18768663
- TP53BP1 (tumor protein p53 binding protein 1): ExTRI2; PMID 21914189
- UBC (ubiquitin C): ExTRI2; PMID 25531332
- VEGFA (vascular endothelial growth factor A): ExTRI2; PMID 33305042
- XDH (xanthine dehydrogenase): ExTRI2; PMID 29615789
